Caption: Membrane machinery for nucleotide and nucleoside signaling. (1) ATP can be released by the cells in different ways, among which are membrane stress/damage, and molecular (Panx1, Connexin, P2X7) and vesicular transport. Once on the extracellular side of the membrane, ATP either follows a degradative pathway (2) or stimulates P2 receptors (3). In the first case, ATP, through the activity of the CD39 and CD73 enzymes, is transformed into adenosine (ADO), activating P1 (A1, A2A, A2B, and A3) receptors. ADO can also be transported into the cell by ENT1 and ENT2 proteins or be inactivated to inosine (Ino) by CD26.
Paper: Alzheimer and Purinergic Signaling: Just a Matter of Inflammation?. Stefania Merighi, et al. Cells. 2021 May;10(5):1267. PMC8161210, F1
Pathway figure: Alzheimer and Purinergic Signaling: Just a Matter of Inflammation?
